RTN1 (SGD:S000002641)
GO-CAM causal activity model. Organism: Saccharomyces cerevisiae S288C.

Annotated activities:
- RTN1 acts in nuclear pore complex assembly [genetic interaction: PMID 19273614]
- RTN1 has no recorded molecular function [no data found: GO_REF:0000015]
- RTN1 acts in endoplasmic reticulum tubular network maintenance [genetic interaction: PMID 21502358]
- RTN1 acts in endoplasmic reticulum inheritance [genetic interaction: PMID 27117666]
- RTN1 acts in ER-dependent peroxisome organization [genetic interaction: PMID 27129769]
- RTN1 acts in response to endoplasmic reticulum stress [genetic interaction: PMID 27117666]
- RTN1 acts in endoplasmic reticulum tubular network organization [genetic interaction: PMID 18309084]
Other statements:
- RTN1 (located in Golgi apparatus) [direct assay: PMID 16002643]
- RTN1 (located in cell periphery) [high throughput direct assay: PMID 26928762]
- RTN1 (located in cortical endoplasmic reticulum) [direct assay: PMID 16624861]
- RTN1 (located in endoplasmic reticulum membrane) [direct assay: PMID 16624861]
- RTN1 (located in endoplasmic reticulum tubular network) [direct assay: PMID 16469703]
- RTN1 (located in endoplasmic reticulum) [high throughput direct assay: PMID 14562095]
- RTN1 (located in mitochondrion) [high throughput direct assay: PMID 24769239]